# U5 snRNP complex
Organism: Saccharomyces cerevisiae S288C
Source: CYC2008 curated catalogue

Subunits:
- AAR2
- BRR2
- DIB1
- LIN1
- PRP28
- PRP8
- SMB1
- SMD1
- SMD2
- SMD3
- SME1
- SMX2
- SMX3
- SNU114

Method: Affinity Capture-MS
References: PMID 11720284